TLX1 (T cell leukemia homeobox 1)
Homo sapiens, OmniPath curated transcription factor targets

Targets, with the resources that list them (4):
- NR4A3 (nuclear receptor subfamily 4 group A member 3): CollecTRI, DoRothEA, TRRUST; PMID 15384172
- FHL1 (four and a half LIM domains 1): CollecTRI, DoRothEA, ExTRI, NTNU.Curated, TRRUST; PMID 18073142
- ALDH1A1 (aldehyde dehydrogenase 1 family member A1): CollecTRI, DoRothEA, ExTRI, GEREDB, NTNU.Curated, RegNetwork, TRED, TRRUST; PMID 12586625, 16357834, 18073142, 18082256, 9819390
- MYC (MYC proto-oncogene, bHLH transcription factor): CollecTRI, DoRothEA, TRRUST; PMID 20618946
